MNXR142625: 4-amino-2-methyl-5-phosphomethylpyrimidine synthetase

Reaction: 4-amino-2-methyl-5-(phosphooxymethyl)pyrimidine (MNXM1104391) + 2 formate (MNXM39) = 5-amino-1-(5-phospho-beta-D-ribosyl)imidazole (MNXM1105983) + H2O (WATER)
Not balanced or not checked.
Compounds:
- 4-amino-2-methyl-5-(phosphooxymethyl)pyrimidine (MNXM1104391; chebi:58354), C6H8N3O4P, charge -2, SMILES CC1=NC(N)=C(COP(=O)([O-])[O-])C=N1
- formate (MNXM39; chebi:15740), CHO2, charge -1, SMILES [H]C(=O)[O-]
- 5-amino-1-(5-phospho-beta-D-ribosyl)imidazole (MNXM1105983; chebi:137981), C8H13N3O7P, charge -1, SMILES NC1=C[NH+]=CN1[C@@H]1O[C@H](COP(=O)([O-])[O-])[C@@H](O)[C@H]1O
- H2O (WATER; mnx:WATER), H2O, charge 0, SMILES [H]O[H]

The same reaction in each source database:
- BiGG AMPMS (4-amino-2-methyl-5-phosphomethylpyrimidine synthetase): 4-Amino-2-methyl-5-phosphomethylpyrimidine + 2 Formate + 4 H+ = 5-amino-1-(5-phospho-D-ribosyl)imidazole + H2O H2O
- ModelSEED rxn10095 (4-amino-2-methyl-5-phosphomethylpyrimidine synthetase; AMPMS): H2O + AIR = 2 Formate + 4 H+ + 4-Amino-5-phosphomethyl-2-methylpyrimidine
